Benzoate degradation; rn01100 Metabolic pathways; rn01120 Microbial metabolism in diverse environments; rn01220 Degradation of aromatic compounds in Acinetobacter baumannii ATCC 19606 = CIP 70.34 = JCM 6841
Subsystem of Curated model of A. baumannii ATCC 19606 (BioModels MODEL2406250008), a genome-scale metabolic model of Acinetobacter baumannii ATCC 19606 = CIP 70.34 = JCM 6841. It holds 10 reactions and 14 genes.

1. 4-hydroxybenzoate,NADPH:oxygen oxidoreductase (3-hydroxylating), EC 1.14.13.2, 1.14.13.33
   NADPH + Oxygen + H+ + 4-Hydroxybenzoate → H2O + NADP+ + 3,4-Dihydroxybenzoate  (cytoplasm)
   Genes: PROKKA_03709

2. 2-Carboxy-2,5-dihydro-5-oxofuran-2-acetate lyase (decyclizing), EC 5.5.1.2
   2-Carboxy-2,5-dihydro-5-oxofuran-2-acetate ⇌ 3-Carboxy-cis,cis-muconate  (cytoplasm)
   Genes: PROKKA_02743

3. 4-Carboxymuconolactone carboxy-lyase, EC 4.1.1.44
   2-Carboxy-2,5-dihydro-5-oxofuran-2-acetate → CO2 + 2-Oxo-2,3-dihydrofuran-5-acetate  (cytoplasm)
   Genes: PROKKA_02746 and PROKKA_02217 and PROKKA_03705

4. 4-carboxymethylbut-3-en-4-olide enol-lactonohydrolase, EC 3.1.1.24
   H2O + 2-Oxo-2,3-dihydrofuran-5-acetate ⇌ 3-Oxoadipate  (cytoplasm)
   Genes: PROKKA_02744 and PROKKA_02781

5. (S)-5-oxo-2,5-dihydrofuran-2-acetate delta3-delat2-isomerase, EC 5.3.3.4
   (S)-5-Oxo-2,5-dihydrofuran-2-acetate ⇌ 2-Oxo-2,3-dihydrofuran-5-acetate  (cytoplasm)
   Genes: PROKKA_02786

6. Benzoate + NADH + H+ + Oxygen REVERSIBLE_RXN_SIGN (1R,6S)-1,6-Dihydroxycyclohexa-2,4-diene-1-carboxylate + NAD+ Benzoate + NADH + H+ + Oxygen, EC 1.14.12.10
   NADH + Oxygen + H+ + Benzoate → NAD+ + (1R,6S)-1,6-Dihydroxycyclohexa-2,4-diene-1-carboxylate  (cytoplasm)
   Genes: PROKKA_03468 and PROKKA_03467 and PROKKA_03469

7. (1R,6S)-1,6-dihydroxycyclohexa-2,4-diene-1-carboxylate:NAD+ oxidoreductase (decarboxylating), EC 1.3.1.25
   NAD+ + (1R,6S)-1,6-Dihydroxycyclohexa-2,4-diene-1-carboxylate ⇌ NADH + CO2 + H+ + Catechol  (cytoplasm)
   Genes: PROKKA_03466

8. Catechol:oxygen 1,2-oxidoreductase(decyclizing), EC 1.13.11.1
   Oxygen + Catechol → cis,cis-Muconate + 2 H+  (cytoplasm)
   Genes: PROKKA_02785

9. 2,5-Dihydro-5-oxofuran-2-acetate lyase (decyclizing), EC 5.5.1.1
   cis,cis-Muconate ⇌ (S)-5-Oxo-2,5-dihydrofuran-2-acetate  (cytoplasm)
   Genes: PROKKA_02787

10. Benzoate + NADPH + H+ + Oxygen REVERSIBLE_RXN_SIGN (1R,6S)-1,6-Dihydroxycyclohexa-2,4-diene-1-carboxylate + NADP+ Benzoate + NADPH + H+ + Oxygen, EC 1.14.12.10
   NADPH + Oxygen + H+ + Benzoate → NADP+ + (1R,6S)-1,6-Dihydroxycyclohexa-2,4-diene-1-carboxylate  (cytoplasm)
   Genes: PROKKA_03468 and PROKKA_03467 and PROKKA_03469